Reaction: water (CHEBI:15377) + alpha-D-GalpA-(1->4)-alpha-D-GalpA(2-) (CHEBI:39473) => D-galactopyranuronate (CHEBI:75525) + D-galactopyranuronate (CHEBI:75525)

Catalytic residues:
- Lys258 (Lys258 in PDB 1czf chain A, CATH 2.160.20.10): modifies pKa
- Asp201 (Asp201 in PDB 1czf chain A, CATH 2.160.20.10): proton shuttle (general acid/base)
- Asp202 (Asp202 in PDB 1czf chain A, CATH 2.160.20.10): electrostatic stabiliser
- Arg256 (Arg256 in PDB 1czf chain A, CATH 2.160.20.10): modifies pKa
- Asp180 (Asp180 in PDB 1czf chain A, CATH 2.160.20.10): proton shuttle (general acid/base)
- His223 (His223 in PDB 1czf chain A, CATH 2.160.20.10): proton shuttle (general acid/base)

Mechanism proposal 1 (rating 3 of 3): A hydrolytic water molecule, activated through hydrogen bonding to Asp180 and Asp202 attacks the glycosidic link in a single displacement reaction. The conserved Asp201 acts as a proton donor to the departing glycosidic oxygen. His 223 participates in a proton relay with Asp180, ensuring it is deprotonated to interact with the hydrolytic water.
Step 1. 
References: (PMID:10521427); (PMID:11518536); (PMID:17397864); (PMID:26327390); (PMID:27929074)

The enzyme is polygalacturonase (EC 3.2.1.15), M-CSA entry 480. Reference protein: pgaII (P26214) of Aspergillus niger (strain ATCC 1015 / CBS 113.46 / FGSC A1144 / LSHB Ac4 / NCTC 3858a / NRRL 328 / USDA 3528.7).
Polygalacturonases hydrolyse the 1,4 linkage of de-esterified pectase. The enzyme belongs to the family 28 of glycosyl hydrolases, catalysing hydrolysis with inversion of stereochemistry at the anomeric carbon
